los (ZFIN:ZDB-GENE-070117-2182)
GO-CAM causal activity model. Organism: Danio rerio.

Annotated activities:
- ZDB-GENE-070117-2182 acts causally upstream of or within developmental pigmentation [mutant phenotype: PMID 9007256]